Oxidized thiol-containing reductant
KEGG compound C15496
Also called: Thiol-containing reductant disulfide form; R'-S-S-R'; Disulfide

## Properties
* Formula: S2R2

## Reactions
* [Sulfatase]-L-cysteine + Oxygen + 2 Thiol <=> [Sulfatase]-3-oxo-L-alanine + Hydrogen sulfide + Oxidized thiol-containing reductant + H2O (R11878, EC 1.8.3.7)

## Comment
* Generic compound in reaction hierarchy

## Cross-references
* PubChem: 17396488
* ChEBI: 79973
